Organism: Homo sapiens

## Subunits
Casein kinase I isoform alpha (CSNK1A1, UniProt P48729), EC 2.7.11.1. Casein kinases are operationally defined by their preferential utilization of acidic proteins such as caseins as substrates. It can phosphorylate a large number of proteins. Participates in Wnt signaling. Phosphorylates CTNNB1 at 'Ser-45'. May phosphorylate PER1 and PER2. May play a role in segregating chromosomes during mitosis (PubMed:11955436, PubMed:1409656, PubMed:18305108). May play a role in keratin cytoskeleton disassembly and thereby, it may regulate epithelial cell migration (PubMed:23902688).
Casein kinase I isoform delta (CSNK1D, UniProt P48730), EC 2.7.11.1; 2.7.11.26. Casein kinases are operationally defined by their preferential utilization of acidic proteins such as caseins as substrates. It can phosphorylate a large number of proteins. Participates in Wnt signaling. Central component of the circadian clock. May act as a negative regulator of circadian rhythmicity by phosphorylating PER1 and PER2. Retains PER1 in the cytoplasm

Enzyme or complex: CSNK1A1+CSNK1D